GMP biosynthesis in Enterobacter sp. (strain 638)

Class: Purine metabolism

Sub-pathway: GMP from XMP (L-Gln route)
Step 1 of 1: GMP synthase [glutamine-hydrolyzing], gene guaA (Ent638_2998), UniProt A4WD82, EC 6.3.5.2
  XMP + L-glutamine + ATP + H2O = GMP + L-glutamate + AMP + diphosphate + 2 H(+) [RHEA:11680]
  Function: Catalyzes the synthesis of GMP from XMP.
  Evidence for the pathway: by sequence model
